A compound

Properties
Formula: C10H12O3
Exact mass: 180.0786
Mol weight: 180.20

Reactions
this compound + NADP+ <=> Coniferyl aldehyde + NADPH + H+ (R02593, EC 1.1.1.194, 1.1.1.195)
UDP-glucose + this compound <=> UDP + Coniferin (R02594, EC 2.4.1.111)
Coniferin + H2O <=> this compound + D-Glucose (R02595, EC 3.2.1.126)
this compound <=> Guaiacyl lignin (R02596, EC 1.11.1.21, 1.11.1.7)
this compound + NADPH + H+ + Oxygen <=> 5-Hydroxyconiferyl alcohol + NADP+ + H2O (R06573, EC 1.14.13.-)
Caffeyl alcohol + S-Adenosyl-L-methionine <=> this compound + S-Adenosyl-L-homocysteine (R06575, EC 2.1.1.68)
this compound + Acetyl-CoA <=> Coniferyl acetate + CoA (R10253, EC 2.3.1.-)
this compound <=> (+)-Pinoresinol (R12126)
this compound <=> (-)-Pinoresinol (R12145)

Pathways
Phenylpropanoid biosynthesis (map00940)
Biosynthesis of various plant secondary metabolites (map00999)
Biosynthesis of phenylpropanoids (map01061)
Metabolic pathways (map01100)
Biosynthesis of secondary metabolites (map01110)

Modules
Monolignol biosynthesis, phenylalanine/tyrosine => monolignol (M00039)
Podophyllotoxin biosynthesis, coniferyl alcohol => podophyllotoxin (M00902)

Classification
Phytochemical compounds > Phenylpropanoids > Monolignols > Coniferyl alcohol derivatives
Secondary metabolites in pathway maps [br08011.html] > Biosynthetic pathways and modules of secondary metabolites

The compound described above: Coniferyl alcohol
KEGG compound C00590
Also called: Coniferol; 4-(3-Hydroxy-1-propenyl)-2-methoxyphenol; trans-Coniferyl alcohol

Cross-references
CAS: 32811-40-8 458-35-5
PubChem: 3869
ChEBI: 17745
KNApSAcK: C00000614 C00043990
PDB-CCD: N7I[PDBj]
J-GLOBAL: J5.761D
